Curated chemical-gene interactions, Comparative Toxicogenomics Database
Organism: Danio rerio

Interactions in context:
- the compound inhibits the reaction [Tetrachlorodibenzodioxin binds to AHR1A protein] (PMID 12409613)

Compound: 2-(1'H-indole-3'-carbonyl)thiazole-4-carboxylic acid methyl ester (MeSH C548651)
